Organism: Mus musculus

Ligands in cell-cell communication lists:
- Egf (Pro-epidermal growth factor): listed by Baccin 2020, Cain 2020, CellTalkDB, ConnectomeDB2025, Ding 2016, LIANA mouse consensus, NicheNet v1, OmniPath ligrecextra, Skelly 2018, Yuzwa 2016; inferred from the human pair; predicted; GrowthFactor; membrane ligand; curators' verdict: not expressed; PMID 24269963, 12093292
- Nrg1 (Pro-neuregulin-1, membrane-bound isoform): listed by Baccin 2020, Cain 2020, CellChatDB v2, CellTalkDB, ConnectomeDB2025, Ding 2016, NicheNet v1, Skelly 2018, Yuzwa 2016; NRG signalling; secreted signaling; KEGG: mmu04012; inferred from the human pair; both ligand; curators' verdict: correct; PMID 29636067, 10214951, 10348342, 10995872, 11555649, 22891299, 24036211, 7514177, 7592681, 8702572, 9565587
- Nrg2 (Pro-neuregulin-2, membrane-bound isoform): listed by Baccin 2020, Cain 2020, CellChatDB v2, CellTalkDB, ConnectomeDB2025, Ding 2016, NicheNet v1, Skelly 2018, Yuzwa 2016; NRG signalling; secreted signaling; KEGG: mmu04012; inferred from the human pair; both ligand; curators' verdict: not expressed; PMID 9168115, 9168114
- Btc (Probetacellulin): listed by Baccin 2020, Cain 2020, ConnectomeDB2025, Ding 2016, LIANA mouse consensus, NicheNet v1, OmniPath ligrecextra, Skelly 2018; inferred from the human pair; GrowthFactor; both ligand; curators' verdict: not expressed; PMID 9312020, 30249613
- Areg (Amphiregulin): listed by Baccin 2020, Cain 2020, CellTalkDB, LIANA mouse consensus, NicheNet v1, OmniPath ligrecextra, Skelly 2018; predicted; Cytokine; membrane ligand; curators' verdict: not expressed; PMID 8702723
- L1cam (Neural cell adhesion molecule L1): listed by Baccin 2020, Cain 2020, CellTalkDB, ConnectomeDB2025, LIANA mouse consensus, NicheNet v1, Skelly 2018; inferred from the human pair; predicted; membrane ligand; curators' verdict: incorrect; PMID 22815787
- Ereg (Proepiregulin): listed by Cain 2020, LIANA mouse consensus, NicheNet v1, OmniPath ligrecextra, Skelly 2018; predicted; stimulation; PMID 32196115, 22891299, 16829981
- Tgfa (Protransforming growth factor alpha): listed by Cain 2020, CellTalkDB, LIANA mouse consensus, OmniPath ligrecextra, Skelly 2018; PMID 8702723, 32196115
- Nrg3 (Pro-neuregulin-3, membrane-bound isoform): listed by CellTalkDB, ConnectomeDB2025, LIANA mouse consensus, OmniPath ligrecextra; inferred from the human pair; PMID 17432114, 9772300
- Cdh1 (Cadherin-1): listed by Cain 2020, LIANA mouse consensus, Skelly 2018
- Hbegf (Proheparin-binding EGF-like growth factor): listed by CellTalkDB, ConnectomeDB2025, NicheNet v1; inferred from the human pair; predicted; PMID 8702723, 8626392
- S100a4 (Protein S100-A4): listed by ConnectomeDB2025, LIANA mouse consensus; inferred from the human pair; PMID 30083275
- A0A0R4IZW5: listed by OmniPath ligrecextra; PMID 32196115
- A0A140LIG9: listed by OmniPath ligrecextra; stimulation; PMID 9275162, 9168115, 8702572, 16189514, 7592681, 10913256, 11555649, 7514177, 26148232, 33961781, 11389077, 16843264, 37398436, 10214951, 17697999, 10970856, 7477375, 34759323, 9565587, 23331499, 30523157
- B7ZCD3: listed by OmniPath ligrecextra; PMID 22815787
- D3YZR2: listed by OmniPath ligrecextra; stimulation; PMID 9168115, 9168114, 7514177, 23331499, 15358134
- H2-Bl: listed by NicheNet v1; predicted
- Hrg (Histidine-rich glycoprotein): listed by CellTalkDB; PMID 29179520
- Nrg4 (Pro-neuregulin-4, membrane-bound isoform): listed by NicheNet v1; predicted
- Pik3cb (Phosphatidylinositol 4,5-bisphosphate 3-kinase catalytic subunit beta isoform): listed by NicheNet v1; predicted
- Pla2g2a (Phospholipase A2, membrane associated): listed by ConnectomeDB2025; inferred from the human pair; PMID 28440478

Receptor: Erbb3
Protein name: Receptor tyrosine-protein kinase erbB-3